UPF0053 protein YegH (yegH, b2063, UniProt P76389)

Organism: Escherichia coli K-12 MG1655
General function: oxidoreductase activity, acting on CH-OH group of donors

Gene Ontology
Function: flavin adenine dinucleotide binding; integral component of membrane; oxidoreductase activity, acting on CH-OH group of donors; plasma membrane